Organism: Bifidobacteriaceae
Source: RegPrecise 3
Regulator type: Transcription factor
Genomes: Bifidobacterium adolescentis ATCC 15703 (5 genes); Bifidobacterium longum subsp. infantis ATCC 15697 (5 genes); Bifidobacterium dentium Bd1 (3 genes); Bifidobacterium angulatum DSM 20098 (2 genes)
Most common sites: TAAGTGAAACGTTTCGACGA, TCGACGAAACGATTCGATAA, TAATCGAAACGTTTCAATGA, TCATCGAAACGTTTCAATAC, TAATCGAAACGATTCGAAAG, TCGTCGAAACGTTTCGAAAA

Regulated gene orthologs, most conserved first:
- msmR (Multiple sugar utilization transcriptional regulator MsmR, LacI family): 4 of 4 genomes (BAD_1584, Blon_0042, BDP_2166, BIFANG_01794)
- msmE (Multiple sugar ABC transporter, substrate-binding protein): 3 of 4 genomes (BAD_1585, Blon_0043, BIFANG_01793)
- msmF (Multiple sugar ABC transporter, permease protein 1): 3 of 4 genomes (BAD_1586, Blon_0044, BDP_2164)
- PF11175 (Protein of unknown function (DUF2961)): 3 of 4 genomes (BAD_1588, Blon_0046, BDP_2163)

Regulog: MsmR - Bifidobacteriaceae
Biological process: Carbohydrate metabolism
Regulator family: LacI
